Prkaa2 (MGI:MGI:1336173)
GO-CAM causal activity model. Organism: Mus musculus.

Annotated activities:
- Prkaa2 has AMP-activated protein kinase activity [author statement supported by traceable reference: PMID 10098881]
- Prkaa2 acts causally upstream of or within cellular response to xenobiotic stimulus [mutant phenotype: PMID 23918774]
- Prkaa2 acts causally upstream of or within response to muscle activity [mutant phenotype: PMID 23918774]
- Prkaa2 acts causally upstream of or within regulation of gene expression [mutant phenotype: PMID 23918774]
- Prkaa2 acts causally upstream of or within cellular response to prostaglandin E stimulus [genetic interaction: PMID 23479225]
- Prkaa2 has protein serine/threonine/tyrosine kinase activity [sequence orthology: PMID 22797923]
Other statements:
- Prkaa2 (located in nucleus) [direct assay: PMID 10098881]